Carotene epsilon-monooxygenase, chloroplastic (CYP97C1, UniProt Q6TBX7)

Organism: Arabidopsis thaliana
EC: 1.14.14.158

Reactions catalysed
Zeinoxanthin + Oxygen + FMNH2 => Lutein + Hydrogen Ion + Water + FMN
α-Carotene + Oxygen + FMNH2 => α-Cryptoxanthin + Hydrogen Ion + Water + FMN

Function
Heme-containing cytochrome P450 involved in the biosynthesis of xanthophylls. Specific for epsilon- and beta-ring hydroxylation of alpha-carotene. Has only a low activity toward the beta-rings of beta-carotene. The preferred substrate in planta is not alpha-carotene but the epsilon-ring of zeinoxanthin.